Complex: HIR histone chaperone complex
Organism: Schizosaccharomyces pombe 972h-
Complex Portal accession: CPX-26567

Histone chaperone complex which promotes nucleosome assembly. Cooperates with the cia1 (O74515) co-chaperone to deposit histone (H3/H4)2 tetramers on DNA for replication-independent chromatin assembly

Properties: Molecular weight = 617.5 kDa.

Gene Ontology: negative regulation of chromatin organization (GO:1905268); HIR complex (GO:0000417); nucleosome assembly (GO:0006334)

Components:
hpc2 (Histone promoter control protein 2, UniProt O43083)
slm9 (Histone transcription regulator slm9, UniProt O74309)
hip1 (Protein hir1, UniProt P87314)
hip3 (Histone transcription regulator 3 homolog, UniProt P87315)

Evidence: biological system reconstruction evidence based on inference from background scientific knowledge used in manual assertion (ECO:0005547); intact:EBI-10895677
References: PMID 16428807, PMID 20976105, PMID 15121850